Isopentenyl diphosphate biosynthesis via DXP pathway in Clostridioides difficile (strain 630) (Peptoclostridium difficile)

Class: Isoprenoid biosynthesis

Sub-pathway: isopentenyl diphosphate from 1-deoxy-D-xylulose 5-phosphate
Step 1 of 6: 1-deoxy-D-xylulose 5-phosphate reductoisomerase, gene dxr (CD630_21300), UniProt Q185R8, EC 1.1.1.267
  1-deoxy-D-xylulose 5-phosphate + NADPH + H(+) => 2-C-methyl-D-erythritol 4-phosphate + NADP(+) [RHEA:13717]
  Cofactors: Mg(2+), Mn(2+)
  Evidence for the pathway: by sequence model
Step 2 of 6: 2-C-methyl-D-erythritol 4-phosphate cytidylyltransferase, gene ispD (CD630_00470), UniProt Q18CD1, EC 2.7.7.60
  2-C-methyl-D-erythritol 4-phosphate + CTP + H(+) = 4-CDP-2-C-methyl-D-erythritol + diphosphate [RHEA:13429]
  Evidence for the pathway: by sequence model
Step 3 of 6: 4-diphosphocytidyl-2-C-methyl-D-erythritol kinase, gene ispE (CD630_35660), UniProt Q181G8, EC 2.7.1.148
  4-CDP-2-C-methyl-D-erythritol + ATP = 4-CDP-2-C-methyl-D-erythritol 2-phosphate + ADP + H(+) [RHEA:18437]
  Evidence for the pathway: by sequence model
Step 4 of 6: 2-C-methyl-D-erythritol 2,4-cyclodiphosphate synthase, gene ispF (CD630_00480), UniProt Q18CD3, EC 4.6.1.12
  4-CDP-2-C-methyl-D-erythritol 2-phosphate = 2-C-methyl-D-erythritol 2,4-cyclic diphosphate + CMP [RHEA:23864]
  Cofactors: a divalent metal cation
  Function: Involved in the biosynthesis of isopentenyl diphosphate (IPP) and dimethylallyl diphosphate (DMAPP), two major building blocks of isoprenoid compounds. Catalyzes the conversion of 4-diphosphocytidyl-2-C-methyl-D-erythritol 2-phosphate (CDP-ME2P) to 2-C-methyl-D-erythritol 2,4-cyclodiphosphate (ME-CPP) with a corresponding release of cytidine 5-monophosphate (CMP).
  Evidence for the pathway: by sequence model
Step 6 of 6: 4-hydroxy-3-methylbut-2-enyl diphosphate reductase, gene ispH (CD630_18180), UniProt Q187C6, EC 1.17.7.4
  isopentenyl diphosphate + 2 oxidized [2Fe-2S]-[ferredoxin] + H2O = (2E)-4-hydroxy-3-methylbut-2-enyl diphosphate + 2 reduced [2Fe-2S]-[ferredoxin] + 2 H(+) [RHEA:24488]
  dimethylallyl diphosphate + 2 oxidized [2Fe-2S]-[ferredoxin] + H2O = (2E)-4-hydroxy-3-methylbut-2-enyl diphosphate + 2 reduced [2Fe-2S]-[ferredoxin] + 2 H(+) [RHEA:24825]
  Cofactors: [4Fe-4S] cluster
  Evidence for the pathway: by sequence model
